Reaction: Butanoyl-CoA + 9 Malonyl-CoA + Acyl-carrier protein <=> 3,5,7,9,11,13,15,17,19-Nonaoxo-docosanoyl-[acp] + 9 CO2 + 9 CoA
KEGG reaction R06645

## Equation
Butanoyl-CoA + 9 Malonyl-CoA + Acyl-carrier protein <=> 3,5,7,9,11,13,15,17,19-Nonaoxo-docosanoyl-[acp] + 9 CO2 + 9 CoA

## Compounds
  CoA (C00010, C21H36N7O16P3S)
  CO2 (C00011, CO2)
  Malonyl-CoA (C00083, C24H38N7O19P3S)
  Butanoyl-CoA (C00136, C25H42N7O17P3S)
  Acyl-carrier protein (C00229, HSR)
  3,5,7,9,11,13,15,17,19-Nonaoxo-docosanoyl-[acp] (C12356, C22H25O10SR)

## Substrate-product pairs
  CoA / Malonyl-CoA (RC00004)
  CoA / Butanoyl-CoA (RC00004)
  Acyl-carrier protein / 3,5,7,9,11,13,15,17,19-Nonaoxo-docosanoyl-[acp] (RC00039)
  Butanoyl-CoA / 3,5,7,9,11,13,15,17,19-Nonaoxo-docosanoyl-[acp] (RC02728)
  Malonyl-CoA / 3,5,7,9,11,13,15,17,19-Nonaoxo-docosanoyl-[acp] (RC02931)
  Malonyl-CoA / 3,5,7,9,11,13,15,17,19-Nonaoxo-docosanoyl-[acp] (RC02932)

## Pathways
  Biosynthesis of type II polyketide backbone (map01056)

## Enzymes
  (EC 2.3.1.-)

## Orthologs
  minimal PKS ketosynthase (KS/KS alpha) (actI1, oxyA, K05551)
  minimal PKS chain-length factor (CLF/KS beta) (actI2, oxyB, K05552)
  minimal PKS acyl carrier protein (actI3, oxyC, K05553)

## Comment
  minimal PKS, ZhuBAN
